Coenzyme A biosynthesis in Vibrio cholerae serotype O1 (strain ATCC 39541 / Classical Ogawa 395 / O395)

Class: Cofactor biosynthesis

Sub-pathway: CoA from (R)-pantothenate
Step 4 of 5: Phosphopantetheine adenylyltransferase, gene coaD (VC0395_A2603), UniProt A5F408, EC 2.7.7.3
  (R)-4'-phosphopantetheine + ATP + H(+) = 3'-dephospho-CoA + diphosphate [RHEA:19801]
  Cofactors: Mg(2+)
  Location: Cytoplasm
  Function: Reversibly transfers an adenylyl group from ATP to 4'-phosphopantetheine, yielding dephospho-CoA (dPCoA) and pyrophosphate.
  Evidence for the pathway: by sequence model
